Kinetic measurements of one enzymatic reaction
Clostridium acetobutylicum: maltose-6'-phosphate glucosidase (EC 3.2.1.122), malH (Q97LM4). Source: Genes malh and pagl of Clostridium acetobutylicum ATCC 824 encode NAD+- and Mn2+-dependent phospho-alpha-glucosidase(s) (PMID 14570887).
  forward direction; activated by 1,4-Dithiothreitol; cofactor NAD+, Mn2+; rate law Michaelis-Menten; recombinant; pH 7.5, 37 °C; Km(Turanose 6'-phosphate) 0.00082 M, concentration(1,4-Dithiothreitol) 0.02 M, concentration(Mn2+) 0.001 M, concentration(Turanose 6'-phosphate) 0.0002 to 0.003 M, concentration(NAD+) 0.001 M, concentration(unknown compound) 0.05 to 0.15 mg/ml, Vmax 1.367e-05 mol s^-1 g^-1
Klebsiella pneumoniae: maltose-6'-phosphate glucosidase (EC 3.2.1.122).
  forward direction; recombinant; pH 7.5; Km(Turanose 6'-phosphate) 0.00168 ± 0.00026 M, concentration(NAD+) 0.001 M, concentration(Mn2+) 0.001 M, concentration(Turanose 6'-phosphate) 0.0002 to 0.004 M, concentration(unknown compound) 0.045 mg/ml, Vmax 4.017e-05 ± 3.167e-06 mol s^-1 g^-1

Reaction: H2O + Turanose 6'-phosphate <-> alpha-D-Glucose 6-phosphate + D-Fructose (SABIO-RK)